Organism: Homo sapiens

Subunits:
mRNA-decapping enzyme 1A (DCP1A, UniProt Q9NPI6), EC 3.-.-.-. Necessary for the degradation of mRNAs, both in normal mRNA turnover and in nonsense-mediated mRNA decay. Removes the 7-methyl guanine cap structure from mRNA molecules, yielding a 5'-phosphorylated mRNA fragment and 7m-GDP. Contributes to the transactivation of target genes after stimulation by TGFB1.
m7GpppN-mRNA hydrolase (DCP2, UniProt Q8IU60), EC 3.6.1.62. Necessary for the degradation of mRNAs, both in normal mRNA turnover and in nonsense-mediated mRNA decay. Plays a role in replication-dependent histone mRNA degradation. Removes the 7-methyl guanine cap structure from mRNA molecules, yielding a 5'-phosphorylated mRNA fragment and 7m-GDP. Has higher activity towards mRNAs that lack a poly(A) tail. Has no activity towards a cap structure lacking a RNA moiety.
Probable ATP-dependent RNA helicase DDX6 (DDX6, UniProt P26196), EC 3.6.4.13. In the process of mRNA degradation, may play a role in mRNA decapping.
Enhancer of mRNA-decapping protein 3 (EDC3, UniProt Q96F86). Binds single-stranded RNA. In the process of mRNA degradation, may play a role in mRNA decapping. May play a role in spermiogenesis and oogenesis.
Enhancer of mRNA-decapping protein 4 (EDC4, UniProt Q6P2E9). In the process of mRNA degradation, seems to play a role in mRNA decapping. Component of a complex containing DCP2 and DCP1A which functions in decapping of ARE-containing mRNAs. Promotes complex formation between DCP1A and DCP2. Enhances the catalytic activity of DCP2 (in vitro).

Enzyme or complex: Decapping complex